Relations of Homo sapiens HSPA4 in Comparative Toxicogenomics Database, through Pathway Commons
This database curates links between chemicals and genes. Its gene-to-gene pairs are inferred by rule, often only because both genes are linked to the same chemical, so the cited papers may not show a direct effect.

HSPA4 has its expression controlled by FGF2 [PMID 37664457]; HSF1 [PMID 30186748]; NOG [PMID 27188386].
HSPA4 has its state changed by FLOT1 [PMID 22669515, 25895662]; FLOT2 [PMID 22669515, 25895662]; OGA.
HSPA4 is affected by (-)-epigallocatechin 3-gallate [PMID 31195006]; 17beta-estradiol [PMID 14664709, 16514628, 20068009, 31614463]; 2,3,7,8-tetrachlorodibenzodioxine [PMID 12377990, 20159946]; 2-(2-amino-3-methoxyphenyl)chromen-4-one [PMID 11322385]; 3,3'-Dichlorobenzidine [PMID 24604609]; 5-fluorouracil [PMID 15352031]; Arsenic Trioxide [PMID 11678611, 14682389, 15665116, 19417148, 20458559]; Copper [PMID 20971185, 24690739]; FR900359 [PMID 37730182]; N-benzyloxycarbonyl-L-leucyl-L-leucyl-L-leucinal; Nonidet P-40 [PMID 26552463]; Resveratrol [PMID 23557933]; Selenium [PMID 19244175]; Silver [PMID 22036727]; Vitamin E [PMID 19244175]; Zinc deficiency [PMID 18593933]; acrylamide [PMID 32763439]; afimoxifene [PMID 16514628]; aflatoxin B1 [PMID 27153756]; albendazole [PMID 16861626]; all-trans-retinoic acid [PMID 33167477]; aristolochic acid A [PMID 33212167]; atrazine [PMID 11678611, 22378314, 25275270]; benzo[a]pyrene [PMID 24464499, 27901495]; benzo[a]pyrene diol epoxide I [PMID 20018196].
HSPA4 is affected by bisphenol A [PMID 37567409]; cadmium atom [PMID 16959797]; cadmium dichloride [PMID 16959797]; caffeine [PMID 31195006, 35688186]; cannabidiol [PMID 28025562, 30096889]; carbonyl cyanide p-trifluoromethoxyphenylhydrazone [PMID 16039398]; chloropicrin [PMID 26352163]; cobalt dichloride [PMID 19376846]; curcumin [PMID 11322385]; cyclosporin A [PMID 20106945, 25562108]; deguelin [PMID 33512557]; disulfiram [PMID 24690739]; dorsomorphin [PMID 27188386]; doxorubicin [PMID 29803840]; enzyme inhibitor [PMID 23301498]; formaldehyde [PMID 23649840]; fulvestrant [PMID 16514628]; geldanamycin [PMID 16311509, 26705709]; ivermectin [PMID 16861626, 32959892]; linalool [PMID 19922762]; methotrexate [PMID 17400583]; methyl methanesulfonate [PMID 23649840]; methylmercury chloride [PMID 23179753, 26272509, 27188386, 28001369]; methylparaben [PMID 31745603]; motexafin gadolinium [PMID 16357179].
HSPA4 is affected by perfluorooctanoic acid [PMID 22609092]; phenethyl isothiocyanate; picoxystrobin [PMID 33512557]; quercetin [PMID 21632981]; raloxifene hydrochloride [PMID 16514628]; ribonucleotide; sarin [PMID 19522546]; silicon dioxide [PMID 25351596, 25895662]; simvastatin [PMID 16375908]; sodium arsenite [PMID 11322385, 16014739, 16959797, 21925251, 30186748, 30460075]; sulforaphane; tanespimycin [PMID 16311509]; tert-butyl hydroperoxide [PMID 15336504]; testosterone enanthate [PMID 17440010]; thiostrepton [PMID 22321511]; titanium dioxide [PMID 19695317]; troglitazone [PMID 19631733]; tunicamycin [PMID 29453283]; valproic acid [PMID 21318169, 23179753, 25979313]; vorinostat [PMID 17593366]; zinc acetate [PMID 16357179]; zinc pyrithione [PMID 21424779]; zinc sulfate [PMID 12756304].